MNXR181980: (S)-dihydroorotate:quinone oxidoreductase

Reaction: phylloquinone + (S)-dihydroorotate = phylloquinol + orotate
Mass and charge balanced.
Compounds:
- phylloquinone (MNXM1364296; chebi:18067), C31H46O2, charge 0, SMILES CC1=C(C/C=C(\C)CCC[C@H](C)CCC[C@H](C)CCCC(C)C)C(=O)C2=C(C=CC=C2)C1=O
- (S)-dihydroorotate (MNXM252; chebi:30864), C5H5N2O4, charge -1, SMILES O=C1C[C@@H](C(=O)[O-])NC(=O)N1
- phylloquinol (MNXM1364297; chebi:28433), C31H48O2, charge 0, SMILES CC1=C(C/C=C(\C)CCC[C@H](C)CCC[C@H](C)CCCC(C)C)C(O)=C2C=CC=CC2=C1O
- orotate (MNXM235; chebi:30839), C5H3N2O4, charge -1, SMILES O=C1C=C(C(=O)[O-])NC(=O)N1
EC numbers: 1.3.5.2 (dihydroorotate dehydrogenase (quinone))

The same reaction in each source database:
- ModelSEED rxn36696 ((S)-dihydroorotate:quinone oxidoreductase; (S)-dihydroorotate:(acceptor) oxidoreductase; (S)-dihydroorotate:acceptor oxidoreductase; DHOD (ambiguous); DHODH; DHODase (ambiguous); DHOdehase (ambiguous); DIHYDROOROTATE-DEHYDROGENASE-RXN.c.metaexp.2-METHYL-3-PHYTYL-14-NAPHTHOQUINONE_CPD-12831; dihydroorotate dehydrogenase (quinone); dihydroorotate:ubiquinone oxidoreductase): S-Dihydroorotate + Vitamin K1 = Orotate + Phytonadiol
- ModelSEED rxn36700 ((S)-dihydroorotate:quinone oxidoreductase; (S)-dihydroorotate:(acceptor) oxidoreductase; (S)-dihydroorotate:acceptor oxidoreductase; DHOD (ambiguous); DHODH; DHODase (ambiguous); DHOdehase (ambiguous); DIHYDROOROTATE-DEHYDROGENASE-RXN.p.metaexp.2-METHYL-3-PHYTYL-14-NAPHTHOQUINONE_CPD-12831; dihydroorotate dehydrogenase (quinone); dihydroorotate:ubiquinone oxidoreductase): S-Dihydroorotate + Vitamin K1 = Orotate + Phytonadiol
- ModelSEED rxn37589 (dihydroorotate dehydrogenase (quinone); (S)-dihydroorotate:(acceptor) oxidoreductase; (S)-dihydroorotate:acceptor oxidoreductase; (S)-dihydroorotate:quinone oxidoreductase; DHOD (ambiguous); DHODH; DHODase (ambiguous); DHOdehase (ambiguous); DIHYDROOROTATE-DEHYDROGENASE-RXN.w.plantexp.2-METHYL-3-PHYTYL-14-NAPHTHOQUINONE_CPD-12831; dihydroorotate:ubiquinone oxidoreductase): S-Dihydroorotate + Vitamin K1 = Orotate + Phytonadiol
